Relations of Homo sapiens CFAP70 in Comparative Toxicogenomics Database, through Pathway Commons

CFAP70 is affected by 17beta-estradiol [PMID 31614463, 32622090]; Copper [PMID 20971185]; N(alpha)-methyl-L-tryptophan [PMID 31054353]; N-Nitrosopyrrolidine [PMID 32234424]; S-(1,2-dichlorovinyl)-L-cysteine [PMID 35811015]; aflatoxin B1 [PMID 20106945, 22100608]; aristolochic acid A [PMID 33212167]; avobenzone [PMID 31016361]; benzo[a]pyrene [PMID 27901495, 30157460, 32234424]; benzo[e]pyrene [PMID 30157460]; bisphenol A [PMID 31601247]; butanal [PMID 26079696]; butane-2,3-dione [PMID 30710127]; cyclosporin A [PMID 20106945]; hydroquinone O-beta-D-glucopyranoside [PMID 17103032]; lipopolysaccharide [PMID 35811015]; methapyrilene [PMID 30157460]; methylmercury chloride [PMID 28001369]; nickel atom [PMID 24768652, 25583101]; niclosamide [PMID 36318118]; pentane-2,3-dione [PMID 30710127]; propanal [PMID 26079696]; sunitinib [PMID 31533062].